Ogt, O-linked N-acetylglucosamine (GlcNAc) transferase (Rattus norvegicus)
============================================================

Lipid-related gene in the LIPID MAPS Proteome Database (LMP012563). Gene ID 26295. UniProt P56558.

Map Location: Xq31
EC Number: 2.4.1.255
Summary: the catalytic p110 subunit of the enzyme involved in the dynamic O-GlcNAcylation of nuclear and cytosolic proteins [RGD, Feb 2006]
Catalytic Activity: UDP-N-acetyl-D-glucosamine + [protein]-L- serine = UDP + [protein]-3-O-(N-acetyl-D-glucosaminyl)-L-serine.
Catalytic Activity: UDP-N-acetyl-D-glucosamine + [protein]-L- threonine = UDP + [protein]-3-O-(N-acetyl-D-glucosaminyl)-L- threonine.
Function: Catalyzes the transfer of a single N-acetylglucosamine from UDP-GlcNAc to a serine or threonine residue in cytoplasmic and nuclear proteins resulting in their modification with a beta- linked N-acetylglucosamine (O-GlcNAc). Glycosylates a large and diverse number of proteins including histone H2B, AKT1, EZH2, PFKL, KMT2E/MLL5, MAPT/TAU and HCFC1. Can regulate their cellular processes via cross-talk between glycosylation and phosphorylation or by affecting proteolytic processing. Involved in insulin resistance in muscle and adipocyte cells via glycosylating insulin signaling components and inhibiting the 'Thr-308' phosphorylation of AKT1, enhancing IRS1 phosphorylation and attenuating insulin signaling. Involved in glycolysis regulation by mediating glycosylation of 6-phosphofructokinase PFKL, inhibiting its activity. Component of a THAP1/THAP3-HCFC1-OGT complex that is required for the regulation of the transcriptional activity of RRM1. Plays a key role in chromatin structure by mediating O- GlcNAcylation of 'Ser-112' of histone H2B: recruited to CpG-rich transcription start sites of active genes via its interaction with TET proteins (TET1, TET2 or TET3). As part of the NSL complex indirectly involved in acetylation of nucleosomal histone H4 on several lysine residues. O-GlcNAcylation of 'Ser-75' of EZH2 increases its stability, and facilitating the formation of H3K27me3 by the PRC2/EED-EZH2 complex. Regulates circadian oscillation of the clock genes and glucose homeostasis in the liver. Stabilizes clock proteins ARNTL/BMAL1 and CLOCK through O- glycosylation, which prevents their ubiquitination and subsequent degradation. Promotes the CLOCK-ARNTL/BMAL1-mediated transcription of genes in the negative loop of the circadian clock such as PER1/2 and CRY1/2 (By similarity)
Pathway: Protein modification; protein glycosylation.
Ptm: O-glycosylated; contains O-GlcNAc
Ptm: Phosphorylation on Ser-3 or Ser-4 by GSK3-beta positively regulates its activity
Ptm: Ubiquitinated, leading to its proteasomal degradation
Similarity: Belongs to the glycosyltransferase 41 family. O-GlcNAc transferase subfamily
Similarity: Contains 13 TPR repeats. {ECO:0000255 PROSITE- ProRule:PRU00339}.
Subcellular Location: Cytoplasm. Nucleus. Cell membrane. Note=Mostly in the nucleus. Retained in the nucleus via interaction with HCFC1. After insulin induction, translocated from the nucleus to the cell membrane via phophatidylinisotide binding. Colocalizes with AKT1 at the plasma membrane (By similarity)
Subunit: Heterotrimer; consists of one 78 kDa subunit and two 110 kDa subunits dimerized via TPR repeats 6 and 7. Component of the MLL5-L complex, at least composed of KMT2E/MLL5, STK38, PPP1CA, PPP1CB, HCFC1, PPP1CC and ACTB. Component of a THAP1/THAP3-HCFC1- OGT complex. Component of the NSL complex at least composed of MOF/KAT8, KANSL1, KANSL2, KANSL3, MCRS1, PHF20, OGT1/OGT, WDR5 and HCFC1. Interacts directly with HCFC1; the interaction O- glycosylates HCFC1, regulates its proteolytic processing and transcriptional activity and, in turn, stabilizes OGT in the nucleus. Interacts (via TPRs 1-6) with SIN3A; the interaction mediates transcriptional repression in parallel with histone deacetylase. Interacts (via TPR 5-6) with TET1, TET2 and TET3 (By similarity). Interacts (via TPR repeats 6 and 7) with ATXN10. Interacts with ARNTL/BMAL1 (By similarity)
Tissue Specificity: Expressed in brain, heart, liver, thymus, lung, pancreas, spleen, uterus and ovary. In the pancreas, expressed in both exocrine acinar cells and in endocrine cells of the islets of Langerhans. {ECO:0000269 PubMed:10580430, ECO:0000269 PubMed:16714295, ECO:0000269 PubMed:9083067}.
KEGG pathways: Other types of O-glycan biosynthesis
Reactome pathways: Chromatin modifying enzymes; Chromatin organization; HATs acetylate histones
GO function: monosaccharide binding (IDA); peptide binding (IDA); phosphatidylinositol-3,4,5-trisphosphate binding (ISS); protein N-acetylglucosaminyltransferase activity (IDA); protein O-GlcNAc transferase activity (ISS)
GO process: apoptotic process (ISS); circadian regulation of gene expression (ISS); histone H3-K4 trimethylation (ISS); histone H4-K16 acetylation (ISS); histone H4-K5 acetylation (ISS); histone H4-K8 acetylation (ISS); negative regulation of protein ubiquitination (ISS); phosphatidylinositol-mediated signaling (ISS); positive regulation of histone H3-K27 methylation (ISS); positive regulation of proteolysis (ISS); positive regulation of transcription from RNA polymerase II promoter (ISS); protein O-linked glycosylation (IDA); protein homotrimerization (IDA); regulation of gluconeogenesis involved in cellular glucose homeostasis (ISS); regulation of glycolytic process (ISS)
GO component: cytosol (IDA); histone acetyltransferase complex (ISS); nucleus (IDA); plasma membrane (ISS)
Domains: O-GlcNAc transferase, C-terminal; Tetratricopeptide TPR1; Tetratricopeptide repeat; Tetratricopeptide repeat-containing domain; Tetratricopeptide-like helical domain